Organism: Phocaeicola vulgatus ATCC 8482
EC: 4.2.1.20
Specific function: The beta subunit is responsible for the synthesis of L-tryptophan from indole and L-serine.
Domains: PALP (PF00291)

## Pathways
Biosynthesis of amino acids (map01230); Biosynthesis of secondary metabolites (map01110); Glycine, serine and threonine metabolism (map00260); L-tryptophan biosynthesis; Phenylalanine, tyrosine and tryptophan biosynthesis (map00400)

## Gene Ontology
Molecular function: tryptophan synthase activity

## References
PMID 17579514

Protein: Tryptophan synthase beta chain (gene TRPB, UniProt A6L7M5, HMDBP13024)